Pathway figure: visualization of the proposed cardioprotective mechanism of action of metformin in the human heart after myocardial infarction, resulting in improved systolic and diastolic function
Paper: Metformin in non-Diabetic Patients Presenting with ST Elevation Myocardial Infarction: Rationale and Design of the Glycometabolic Intervention as Adjunct to Primary Percutaneous Intervention in ST Elevation Myocardial Infarction (GIPS)-III Trial. Chris P. H. Lexis, et al. Cardiovasc Drugs Ther. 2012 Oct;26(5):417-426. PMC3464381, Fig. 2

Caption: visualization of the proposed cardioprotective mechanism of action of metformin in the human heart after myocardial infarction, resulting in improved systolic and diastolic function. In experimental models metformin has been consistently associated with enhanced phosphorylation of AMP activated protein kinase (AMPK) [–]. In the myocardium, characterized by high energy demands and low energy reserves, AMPK plays a pivotal role in maintaining metabolic homeostasis [–]. Metformin-induced AMPK phosphorylation may be mediated by inhibition of complex 1 of the respiratory chain, by upstream activation of the tumor suppressor gene liver kinase B1 (LKB1), or by decreased AMP–deaminase activity [–]. AMPK phosphorylation leads to activation of the Reperfusion Injury Salvage Kinase (RISK) pathway including phospatidylinositol-3-kinase (PI3K) and Akt pathways [, ], upregulation of the tumor suppressor gene p53 [], inhibition of mammalian target of rapamycin (mTOR) [], and upregulation of endothelial nitric oxide synthase (eNOS) [, ]. Activation of the RISK pathway and eNOS improves mitochondrial function and inhibits opening of the mitochondrial permeability transition pore (mPTP) []. The mPTP is a major mediator of myocardial reperfusion injury. Opening of the mPTP results in ATP depletion and cell death [, ]. Further, prevention of mPTP opening stimulates mitochondrial respiration, improving ATP availability and cellular function []. Upregulated p53 and inhibited mTOR, partly RISK pathway mediated, are associated with decreased cellular vulnerability by preventing post-mitotic cell death and improved resilience to ischemia related injury [, ]. Metformin mediated eNOS production, next to increasing nitric oxide production, enhances sodium pump activity causing decreased intracellular calcium levels []. In infarcted tissue, this may attenuate microvascular obstruction and thereby prevent mPTP mediated cell death []. In functional myocardium, optimized calcium handling results in improved contractility and relaxation []. Further, independent of AMPK, metformin inhibits transforming growth factor (TGF)-β1 myocardial expression, decreasing collagen synthesis and preventing fibrosis []. Metformin may also attenuate cardiac fibrosis by directly inhibiting advanced glycation endproduct (AGE) formation []. Also, metformin is associated with a decrease in dipeptidyl peptidase-4 activity and an increase in circulating levels of glucagon-like peptide 1 []. In a porcine model of ischemia and reperfusion injury, stimulation with a analogue (exenatide) resulted in a reduction of infarct size []. Another target of metformin may be the increase of glucose utilisation of the heart. The adult heart mainly relies on fatty acids utilisation, and switches back to glucose when damaged. However, metabolic flexibility of the failing heart is limited, and facilitation of glucose utilisation by metformin via increase of glucose transporters (GLUT-1 and GLUT-4) may explain its salutary effects on the cardiac function [, ]
